MNXR120332: aminoglycoside 2''-phosphotransferase

Reaction: GDP + kanamycin A 2''-phosphate + H(+) = GTP + kanamycin A
Mass and charge balanced.
Compounds:
- GDP (MNXM1103285; chebi:58189), C10H12N5O11P2, charge -3, SMILES NC1=NC2=C(N=CN2[C@@H]2O[C@H](COP(=O)([O-])OP(=O)([O-])[O-])[C@@H](O)[C@H]2O)C(=O)N1
- kanamycin A 2''-phosphate (MNXM149092; metacycM:CPD-18046), C18H39N4O14P, charge 2, SMILES [NH3+]C[C@H]1O[C@H](O[C@H]2[C@H](O)[C@@H](O[C@H]3O[C@H](CO)[C@@H](O)[C@H]([NH3+])[C@H]3OP(=O)([O-])[O-])[C@H]([NH3+])C[C@@H]2[NH3+])[C@H](O)[C@@H](O)[C@@H]1O
- H(+) (MNXM1; mnx:PROTON), H, charge 1, SMILES [H+]
- GTP (MNXM1103553; chebi:37565), C10H12N5O14P3, charge -4, SMILES NC1=NC2=C(N=CN2[C@@H]2O[C@H](COP(=O)([O-])OP(=O)([O-])OP(=O)([O-])[O-])[C@@H](O)[C@H]2O)C(=O)N1
- kanamycin A (MNXM5195; chebi:58214), C18H40N4O11, charge 4, SMILES [NH3+]C[C@H]1O[C@H](O[C@H]2[C@H](O)[C@@H](O[C@H]3O[C@H](CO)[C@@H](O)[C@H]([NH3+])[C@H]3O)[C@H]([NH3+])C[C@@H]2[NH3+])[C@H](O)[C@@H](O)[C@@H]1O
EC numbers: 2.7.1.190 (aminoglycoside 2''-phosphotransferase)

The same reaction in each source database:
- MetaCyc RXN-16730: GTP + kanamycin A => kanamycin A 2''-phosphate + GDP + H+
- ModelSEED rxn40647: GTP + Kanamycin A = GDP + H+ + kanamycin A 2''-phosphate
